Curated chemical-gene interactions, Comparative Toxicogenomics Database
Organism: Rattus norvegicus

The compound results in decreased expression of mRNA:
- Cxcl1, Icam1, Ptgs2, Sele (PMID 19620882)

The compound results in decreased activity of:
- Mpo (PMID 11996850)

Interactions in context:
- the compound inhibits the reaction [IL1B protein results in increased expression of FOS mRNA] (PMID 10800959)
- [the compound co-treated with IL1B protein] results in increased secretion of Dinoprostone (PMID 10800959)
- the compound inhibits the reaction [IL1B protein results in increased expression of NR4A1 mRNA] (PMID 10800959)
- the compound inhibits the reaction [IL1B protein results in increased expression of PTGER4 mRNA] (PMID 10800959)
- the compound inhibits the reaction [IL1B protein results in increased secretion of Corticosterone] (PMID 10800959)
- the compound inhibits the reaction [N-(2-cyclohexyloxy-4-nitrophenyl)methanesulfonamide promotes the reaction [Carrageenan results in increased expression of PTGS2 protein]] (PMID 17258197)

Effects on cell and tissue processes:
- the compound inhibits the reaction [CXCL1 protein results in increased leukocyte chemotaxis], in Neutrophils, Cells, Cultured (PMID 19620882)
- the compound affects leukocyte tethering or rolling, in Muscle, Skeletal, Neutrophils (PMID 9590620)
- the compound results in increased vasodilation, in Muscle, Skeletal, Arterioles (PMID 9590620)

Compound: Ketorolac (MeSH D020910)
